Kinetic measurements of one enzymatic reaction
Escherichia coli: polyphosphate kinase (EC 2.7.4.1), ppk (P0A7B1). Source: Polyphosphate kinase as a nucleoside diphosphate kinase in Escherichia coli and Pseudomonas aeruginosa (PMID 9012801).
  - forward direction; 37 °C; concentration(Polyphosphate) 0.0001 M, Km(ADP) 0.00025 M, kcat 10.5 s^-1, concentration(unknown compound) 0.0029 mg/ml, concentration(ADP) 0.001 M, kcat/Km(ADP) 4.167e+04 M^-1 s^-1

Reaction: ADP + Polyphosphate <-> ATP + Polyphosphate (SABIO-RK)